Causal activity model. Organism: Danio rerio.

1. activity of sox2 [mutant phenotype: PMID 38363811]
   is causally upstream of or within detection of light stimulus involved in visual perception [mutant phenotype: PMID 38363811]

Gene products: sox2

Model: Visual perception enabled by sox2 Drer